Ranitidine
Gallus gallus, Comparative Toxicogenomics Database, MeSH D011899

Interactions in context:
- Ranitidine inhibits the reaction [[Histamine binds to and results in increased activity of HRH2 protein] which results in increased abundance of Cyclic AMP] (PMID 12065605)
